Category: netrin
Organism: Homo sapiens
Source: Almen2009, functional category of intercellular communication
Parent category: receptor

Members (12):
- BOC, CDON, DCC, IGDCC3, IGDCC4, NEO1, PRTG, UNC5A, UNC5B, UNC5C, UNC5CL, UNC5D